phenylacetic acid degradation protein
KEGG ortholog K02617
Symbol: paaY

## Functional classification
  KEGG Orthology (KO) > Not Included in Pathway or Brite > Poorly characterized > General function prediction only

## Genes in model organisms
  Escherichia coli K-12 MG1655: paaY

## Cross-references
  COG: COG0663

## References
  Ferrandez A et al. Catabolism of phenylacetic acid in Escherichia coli. Characterization of a new aerobic hybrid pathway. J Biol Chem 273:25974-86 (1998) PMID:9748275
